L-valine biosynthesis in Escherichia coli O45:K1 (strain S88 / ExPEC)

Class: Amino-acid biosynthesis

Sub-pathway: L-valine from pyruvate
Step 2 of 4: Ketol-acid reductoisomerase (NADP(+)), gene ilvC (ECS88_4197), UniProt B7MGI6, EC 1.1.1.86
  (2R)-2,3-dihydroxy-3-methylbutanoate + NADP(+) = (2S)-2-acetolactate + NADPH + H(+) [RHEA:22068]
  (2R,3R)-2,3-dihydroxy-3-methylpentanoate + NADP(+) = (S)-2-ethyl-2-hydroxy-3-oxobutanoate + NADPH + H(+) [RHEA:13493]
  Cofactors: Mg(2+)
  Evidence for the pathway: by sequence model
Step 3 of 4: Dihydroxy-acid dehydratase, gene ilvD (ECS88_4194), UniProt B7MGI3, EC 4.2.1.9
  (2R)-2,3-dihydroxy-3-methylbutanoate => 3-methyl-2-oxobutanoate + H2O [RHEA:24809]
  (2R,3R)-2,3-dihydroxy-3-methylpentanoate => (S)-3-methyl-2-oxopentanoate + H2O [RHEA:27694]
  Cofactors: [2Fe-2S] cluster, Mg(2+)
  Function: Functions in the biosynthesis of branched-chain amino acids. Catalyzes the dehydration of (2R,3R)-2,3-dihydroxy-3-methylpentanoate (2,3-dihydroxy-3-methylvalerate) into 2-oxo-3-methylpentanoate (2-oxo-3-methylvalerate) and of (2R)-2,3-dihydroxy-3-methylbutanoate (2,3-dihydroxyisovalerate) into 2-oxo-3-methylbutanoate (2-oxoisovalerate), the penultimate precursor to L-isoleucine and L-valine, respectively.
  Evidence for the pathway: by sequence model
